Organism: Homo sapiens
EC: 2.7.12.1
General function: Involved in protein kinase activity
Specific function: Dual specificity protein kinase activity catalyzing autophosphorylation and phosphorylation of exogenous substrates on both serine/threonine and tyrosine residues. Probably plays a central role at and after the meiotic phase of spermatogenesis
Domains: Pkinase (PF00069)

Associated metabolites
Magnesium; Manganese; Adenosine triphosphate; ADP

Gene Ontology
Function: protein tyrosine kinase activity; protein kinase activity; ion binding; kinase activity; cation binding; metal ion binding; binding; catalytic activity; transferase activity; transferase activity, transferring phosphorus-containing groups; nucleoside binding; purine nucleoside binding; adenyl nucleotide binding; adenyl ribonucleotide binding; atp binding
Process: cellular metabolic process; phosphate metabolic process; metabolic process; protein amino acid phosphorylation; phosphorus metabolic process; phosphorylation

References
PMID 15489334, PMID 19369195, PMID 15164053, PMID 16959974, PMID 17344846, PMID 12027893, PMID 8537404

Protein: Dual specificity testis-specific protein kinase 1 (gene TESK1, UniProt Q15569, HMDBP08823, locus 9p13); also called Testicular protein kinase 1